Reaction: Phenylpyruvate + L-Dopa <-> L-Phenylalanine + 3-(3,4-Dihydroxyphenyl)pyruvate (SABIO-RK)
MetaNetX Reaction: MNXR144362

Rattus norvegicus: dihydroxyphenylalanine transaminase (EC 2.6.1.49). Source: Inhibition of human and rat hepatic aminotransferase activity with L-3,4-dihydroxyphenylalanine by inhibitors of peripheral aromatic amino acid decarboxylase (PMID 423884).
  L-Dopa + Phenylpyruvate => 3-(3,4-Dihydroxyphenyl)pyruvate + L-Phenylalanine; tissue liver; cofactor Pyridoxal phosphate; rate law Michaelis-Menten; pH 8.5, 37 °C; concentration(Pyridoxal phosphate) 0.000108 M, concentration(L-Dopa) 0.0004 to 0.002 M, Km(L-Dopa) 0.0046 ± 0.0004 M, concentration(Phenylpyruvate) 0.0004 M
  L-Dopa + Phenylpyruvate => 3-(3,4-Dihydroxyphenyl)pyruvate + L-Phenylalanine; tissue liver; inhibited by Carbidopa; cofactor Pyridoxal phosphate; rate law Competitive inhibition; pH 8.5, 37 °C; concentration(Carbidopa) 0 to 3e-06 M, concentration(Phenylpyruvate) 0.0004 M, concentration(Pyridoxal phosphate) 0.000108 M, concentration(L-Dopa) 0.00037 to 0.003 M, Ki(Carbidopa) 5.3e-06 M